#; gmuBACDREFG

Organism: Bacillus subtilis 168
Source: DBTBS 4.1

Genes; Synonyms; Direction; Genome position; function, COG ID and conserved groups, where given
gmuB; +; 626622..626933; COG1440G
gmuA; +; 626933..627265; COG1447G
gmuC; +; 627284..628612; COG1455G
gmuD; +; 628630..630027; COG2723G
gmuR; +; 630170..630883; COG2188K
gmuE; +; 630912..631811; COG1940KG
gmuF; +; 631808..632755; COG1482G
gmuG; +; 632774..633862; COG4124G
Operon evidence: Northern blotting (8.0 kb transcript), Two additional bands (2 kb and 1 kb) are also detected.
Reference: Sadaie Y, et al. (2008)
Comments:
Binding factor
Regulation; Location; Absolute position; Binding seq.(cis-element); Experimental evidence
SigA; Promoter; -50:+10; 626541..626600; TATTTTATAAAAGTATAGACATTTAAAATTAAATGACTATAATAATCAATGTAAGCGTTT
Sadaie Y, et al. (2008): PE
GmuR; Negative; ND; ND; ND
Sadaie Y, et al. (2008): DB RG
CcpA; Negative; ND; ND; ND
Sadaie Y, et al. (2008): DB RG
